Cell Envelope Biosynthesis in an organism that the file does not name
Subsystem of Published model iRS605_fixed, a genome-scale metabolic model of an organism that the file does not name. It holds 27 reactions.
The model file names no subsystems; reactions are grouped by the subsystem or pathway that their identifiers have in BiGG, VMH, KEGG or MetaCyc, so a group may be only a fragment of its pathway.

reaction | equation | compartment | EC | gene rule | PMID
acyl-[acyl-carrier-protein] synthetase (n-C14:0) | acyl carrier protein + ATP + tetradecanoate (C14:0) => AMP + Myristoyl-ACP (n-C14:0ACP) + Diphosphate | cytosol | 6.2.1.20 | - | -
acyl-[acyl-carrier-protein] synthetase  (n-C14:1) | acyl carrier protein + ATP + tetradecenoate (n-C14:1) => AMP + Diphosphate + Tetradecenoyl-ACP (n-C14:1ACP) | cytosol | 6.2.1.20 | - | -
acyl-[acyl-carrier-protein] synthetase  (n-C16:0) | acyl carrier protein + ATP + hexadecanoate (n-C16:0) => AMP + Palmitoyl-ACP (n-C16:0ACP) + Diphosphate | cytosol | 6.2.1.20 | - | -
acyl-[acyl-carrier-protein] synthetase  (n-C16:1) | acyl carrier protein + ATP + hexadecenoate (n-C16:1) => AMP + Hexadecenoyl-ACP (n-C16:1ACP) + Diphosphate | cytosol | - | - | -
acyl-[acyl-carrier-protein] synthetase  (n-C18:1) | acyl carrier protein + ATP + octadecenoate (n-C18:1) => AMP + Octadecenoyl-ACP (n-C18:1ACP) + Diphosphate | cytosol | - | - | -
glucosamine-1-phosphate N-acetyltransferase | Acetyl-CoA + D-Glucosamine 1-phosphate => N-Acetyl-D-glucosamine 1-phosphate + CoA + H+ | cytosol | 2.3.1.157, 2.3.1.4 | - | -
UDP-N-acetylglucosamine diphosphorylase | N-Acetyl-D-glucosamine 1-phosphate + H+ + UTP => Diphosphate + UDP-N-acetyl-D-glucosamine | cytosol | 2.7.7.23 | - | -
UDP-N-acetylglucosamine:undecaprenylphosphate N-acetylglucosamine -1-phosphate transferase | UDP-N-acetyl-D-glucosamine + Undecaprenyl phosphate => UMP + Undecaprenyl diphospho N-acetyl-glucosamine | cytosol | - | - | -
UDP-N-acetylglucosamine 1-carboxyvinyltransferase | Phosphoenolpyruvate + UDP-N-acetyl-D-glucosamine => Phosphate + UDP-N-acetyl-3-O-(1-carboxyvinyl)-D-glucosamine | cytosol | 2.5.1.7 | - | -
UDP-N-acetylenolpyruvoylglucosamine reductase | H+ + NADPH + UDP-N-acetyl-3-O-(1-carboxyvinyl)-D-glucosamine => NADP+ + UDP-N-acetylmuramate | cytosol | 1.3.1.98 | - | -
UDP-N-acetylmuramoyl-L-alanine synthetase | L-Alanine + ATP + UDP-N-acetylmuramate => ADP + H+ + Phosphate + UDP-N-acetylmuramoyl-L-alanine | cytosol | 6.3.2.8 | - | -
UDP-N-acetylmuramoyl-L-alanyl-D-glutamate synthetase | ATP + D-Glutamate + UDP-N-acetylmuramoyl-L-alanine => ADP + H+ + Phosphate + UDP-N-acetylmuramoyl-L-alanyl-D-glutamate | cytosol | 6.3.2.9 | - | -
UDP-N-acetylmuramoyl-L-alanyl-D-glutamyl-meso-2,6-diaminopimelate synthetase | meso-2,6-Diaminoheptanedioate + ATP + UDP-N-acetylmuramoyl-L-alanyl-D-glutamate => ADP + H+ + Phosphate + UDP-N-acetylmuramoyl-L-alanyl-D-gamma-glutamyl-meso-2,6-diaminopimelate | cytosol | 6.3.2.13 | - | -
UDP-N-acetylmuramoyl-L-alanyl-D-glutamyl-meso-2,6-diaminopimeloyl-D-alanyl-D-alanine synthetase | D-Alanyl-D-alanine + ATP + UDP-N-acetylmuramoyl-L-alanyl-D-gamma-glutamyl-meso-2,6-diaminopimelate => ADP + H+ + Phosphate + UDP-N-acetylmuramoyl-L-alanyl-D-glutamyl-meso-2,6-diaminopimeloyl-D-alanyl-D-alanine | cytosol | 6.3.2.10 | - | -
phospho-N-acetylmuramoyl-pentapeptide-transferase (meso-2,6-diaminopimelate) | Undecaprenyl phosphate + UDP-N-acetylmuramoyl-L-alanyl-D-glutamyl-meso-2,6-diaminopimeloyl-D-alanyl-D-alanine => Undecaprenyl-diphospho-N-acetylmuramoyl-L-alanyl-D-glutamyl-meso-2,6-diaminopimeloyl-D-alanyl-D-alanine + UMP | cytosol | 2.7.8.13 | - | -
UDP-N-acetylglucosamine-N-acetylmuramyl-(pentapeptide)pyrophosphoryl-undecaprenol N-acetylglucosamine transferase | UDP-N-acetyl-D-glucosamine + Undecaprenyl-diphospho-N-acetylmuramoyl-L-alanyl-D-glutamyl-meso-2,6-diaminopimeloyl-D-alanyl-D-alanine => H+ + Undecaprenyl-diphospho-N-acetylmuramoyl-(N-acetylglucosamine)-L-alanyl-D-glutamyl-meso-2,6-diaminopimeloyl-D-alanyl-D-alanine + UDP | cytosol | 2.4.1.227 | - | -
glucose-1-phosphate thymidylyltransferase | dTTP + D-Glucose 1-phosphate + H+ => dTDPglucose + Diphosphate | cytosol | - | - | -
dTDPglucose 4,6-dehydratase | dTDPglucose => dTDP-4-dehydro-6-deoxy-D-glucose + H2O | cytosol | 4.2.1.46 | - | -
glutamine-fructose-6-phosphate transaminase | D-Fructose 6-phosphate + L-Glutamine => D-Glucosamine 6-phosphate + L-Glutamate | cytosol | 2.6.1.16 | - | -
phosphoglucosamine mutase | D-Glucosamine 1-phosphate <=> D-Glucosamine 6-phosphate | cytosol | 5.4.2.10 | - | -
glutamate racemase | D-Glutamate <=> L-Glutamate | cytosol | 5.1.1.3 | - | -
myo-inositol 1-phosphatase | H2O + 1D-myo-Inositol 1-phosphate => myo-Inositol + Phosphate | cytosol | 3.1.3.25 | - | -
ethanolamine phosphotransferase | CMP + H+ + 0.02 Phosphatidylethanolamine (ecoli) <=> 0.02 1,2-Diacylglycerol (E.coli) + CDPethanolamine | cytosol | 2.7.8.1 | - | -
Diacylglycerol kinase | 0.02 1,2-Diacylglycerol (E.coli) + ATP => ADP + H+ + 0.02 phosphatidate (E.coli) | cytosol | - | - | -
Lipopolysaccharide synthesis (Ecoli) | 3 ADP-L-glycero-D-manno-heptose + 2 CDPethanolamine + 3 CMP-3-deoxy-D-manno-octulosonate + KDO(2)-lipid (A) + 2 UDPglucose => 3 ADP + 2 CDP + 3 CMP + 10 H+ + lipopolysaccharide (Ecoli) + 2 UDP | cytosol | - | - | -
UDP-N-acetyl-D-mannosamine oxidoreductase | H2O + 2 NAD+ + UDP-N-acetyl-D-mannosamine => 3 H+ + 2 NADH + UDP-N-acetyl-D-mannosaminouronate | cytosol | 1.1.1.336 | - | -
undecaprenyl-diphosphatase | H2O + Undecaprenyl diphosphate => H+ + Phosphate + Undecaprenyl phosphate | cytosol | - | - | -